Reaction: vancomycin [side 1] + H(+) [side 2] + ADP [side 2] + phosphate [side 2] = vancomycin [side 2] + ATP [side 2] + H2O [side 2]
Mass and charge balanced. Transport between compartments.
Compounds:
- vancomycin (MNXM1372116; chebi:76842), C66H76Cl2N9O24, charge 1, SMILES C[NH2+][C@H](CC(C)C)C(=O)N[C@H]1C(=O)N[C@@H](CC(N)=O)C(=O)N[C@H]2C(=O)N[C@H]3C(=O)N[C@H](C(=O)N[C@H](C(=O)[O-])C4=C(C(O)=CC(O)=C4)C4=CC3=CC=C4O)[C@H](O)C3=CC=C(OC4=C(O[C@@H]5O[C@H](CO)[C@@H](O)[C@H](O)[C@H]5O[C@H]5C[C@](C)([NH3+])[C@H](O)[C@H](C)O5)C(=CC2=C4)OC2=C(Cl)C=C(C=C2)[C@H]1O)C(Cl)=C3
- H(+) (MNXM1; mnx:PROTON), H, charge 1, SMILES [H+]
- ADP (MNXM40333; chebi:456216), C10H12N5O10P2, charge -3, SMILES NC1=NC=NC2=C1N=CN2[C@@H]1O[C@H](COP(=O)([O-])OP(=O)([O-])[O-])[C@@H](O)[C@H]1O
- phosphate (MNXM9; chebi:43474), HO4P, charge -2, SMILES [H]OP(=O)([O-])[O-]
- ATP (MNXM3; chebi:30616), C10H12N5O13P3, charge -4, SMILES NC1=NC=NC2=C1N=CN2[C@@H]1O[C@H](COP(=O)([O-])OP(=O)([O-])OP(=O)([O-])[O-])[C@@H](O)[C@H]1O
- H2O (WATER; mnx:WATER), H2O, charge 0, SMILES [H]O[H]

The same reaction in each source database:
- ModelSEED: H2O [inside] + ATP [inside] + Vancomycin [inside] = ADP [inside] + Phosphate [inside] + H+ [inside] + Vancomycin [outside]

Names: xenobiotic-transporting ATPase; 3.6.3.44-RXN.ce.metaexp.CPD-12245_CPD-12245; ATP phosphohydrolase (steroid-exporting); ATP phosphohydrolase (xenobiotic-exporting); MDR protein; P-glycoprotein; PDR protein; multidrug-resistance protein; pleiotropic-drug-resistance protein; steroid-transporting ATPase
EC numbers: 3.6.3.44 (Transferred entry: 7.6.2.2)
Source identifiers: ModelSEED rxn18706
MetaNetX MNXR175009
